Pathway: L-fucose metabolism
Organism: Haemophilus influenzae (strain PittEE)

Class: Carbohydrate metabolism

Member: L-fucose mutarotase, gene fucU (CGSHiEE_02040), UniProt A5UAS6, EC 5.1.3.29
  alpha-L-fucose = beta-L-fucose [RHEA:25580]
  Location: Cytoplasm
  Function: Involved in the anomeric conversion of L-fucose.
  Evidence for the pathway: by sequence model
